Organism: Homo sapiens

Regulation collected from pathway and interaction resources:
- MDM2 (E3 ubiquitin-protein ligase Mdm2) inhibits [this gene product] [HINT, SIGNOR; PMID 33961781, 35896951]
- MYC (Myc proto-oncogene protein) regulates transcription of [this gene product] [HTRIdb; PMID 18414489]
- OVOL1 (Putative transcription factor Ovo-like 1) represses transcription of [this gene product] [ExTRI, NTNU.Curated; PMID 17049212]

Intercellular roles and location: intracellular

Target: OVOL2
Identifier: Q9BRP0
Protein name: Transcription factor Ovo-like 2